Pathway figure: Metabolic Swifts Govern Normal and Malignant B Cell Lymphopoiesis
Paper: Metabolic Swifts Govern Normal and Malignant B Cell Lymphopoiesis. Aikaterini Poulaki, et al. Int J Mol Sci. 2021 Aug;22(15):8269. PMC8347747, F1

Caption: Overview of mitochondria tricarboxylic acid cycle (TCA) and electron transport chain (ETC). Coupling of TCA with the ETC is named oxidative phosphorylation (OxPhos) and is the main metabolic source of intracellular energy in the form of ATP. During the ETC, pooling of electrons (e−) inside the ETC proteinic complexes, for instance due to imbalances between electron feeding and ETC capacity, leads to release of reactive oxygen species (ROS). To protect the cell from the effects of this oxidative stress, mitochondrial existence is coupled with an intrinsic ability of the organelle to induce cellular death, when its function is compromised. Ca+2 and/or other stimuli activate this intrinsic apoptotic pathway, which leads to increased mitochondrial outer membrane permeabilization. Release to the cytoplasm of the normal mitochondrial membrane-bound cytochrome c (Cyt c) activates a positive caspase regulatory cascade that leads to apoptosis. Pro-survival proteins belonging to the BCL-2 family (BCL-X, MCL-1, BCL-2) rescue cells from such events and are a major factor in both normal and malignant B cells’ physiology. Detailed analysis of the mechanisms of action of such antiapoptotic proteins is beyond the scope of this review and will therefore not be discussed further. Adapted from “Electron Transport Chain”, by BioRender.com (2020). Retrieved from https://app.biorender.com/biorender-templates (accessed on 6 July 2021).
